clavaminate synthase
Rhea reaction RHEA:19785

Enzyme classification: EC 1.14.11.21, clavaminate synthase
Equation: dihydroclavaminate + 2-oxoglutarate + O2 = clavaminate + succinate + CO2 + H2O
Left side:
- dihydroclavaminate [dihydroclavaminic acid zwitterion]: CHEBI:57301; formula C8H12N2O4, charge 0; SMILES [NH3+]CC[C@H]1O[C@H]2CC(=O)N2[C@@H]1C(=O)[O-]
- 2-oxoglutarate [2-oxoglutarate(2−)]: CHEBI:16810; formula C5H4O5, charge -2; SMILES O=C([O-])CCC(=O)C(=O)[O-]
- O2 [dioxygen]: CHEBI:15379; formula O2, charge 0; SMILES O=O
Right side:
- clavaminate [clavaminic acid zwitterion]: CHEBI:57300; formula C8H10N2O4, charge 0; SMILES [NH3+]C/C=C1\O[C@H]2CC(=O)N2[C@@H]1C(=O)[O-]
- succinate [succinate(2−)]: CHEBI:30031; formula C4H4O4, charge -2; SMILES O=C([O-])CCC(=O)[O-]
- CO2 [carbon dioxide]: CHEBI:16526; formula CO2, charge 0; SMILES O=C=O
- H2O [water]: CHEBI:15377; formula H2O, charge 0; SMILES O
Reaction SMILES (left to right): [H][C@]12CC(=O)N1[C@H](C(=O)[O-])[C@@H](CC[NH3+])O2.O=C([O-])CCC(=O)C(=O)[O-].O=O>>[H][C@]12CC(=O)N1[C@H](C(=O)[O-])/C(=C/C[NH3+])O2.O=C([O-])CCC(=O)[O-].O=C=O.[H]O[H]
Status: approved, chemically balanced.
Cross-references: MetaCyc RXN-6267; KEGG R05468

Enzymes curated in Swiss-Prot (2 proteins, 1 organisms):
- Streptomyces clavuligerus: cs1, Clavaminate synthase 1 (Q05581); cs2, Clavaminate synthase 2 (Q05582)

Literature: PMID:12062399, PMID:12413541, PMID:10655615, PMID:1998687, PMID:11472170
